Pathway figure: Synergistic airway gland mucus secretion in response to vasoactive intestinal peptide and carbachol is lost in cystic fibrosis
Paper: Synergistic airway gland mucus secretion in response to vasoactive intestinal peptide and carbachol is lost in cystic fibrosis. Jae Young Choi, et al. J Clin Invest. 2007 Oct 1;117(10):3118-3127. PMC1974867, F9
Candidate Homo sapiens genes, from OCR of the figure and alias matching: SAMD9L, VIP, CFTR

Caption: (A) Low levels of ACh do not produce effective fluid secretion because they activate K+ channels (K2) but not apical Cl– channels. (B) Low levels of VIP do not produce effective fluid secretion because they activate CFTR but not K+ channels. (C) When combined at low levels, ACh (i) activates Ca2+-activated K+ channels (K2) to increase the driving force through CFTR; it may also increase activity of basolateral transporters. VIP opens CFTR (ii), allowing electrogenic, anion-mediated fluid secretion. (D) At higher levels of ACh, apical Ca2+-activated chloride channels (CaCC) are activated (iii); at higher levels of VIP, cAMP-activated K+ channels (K1) are activated (iv). Thus, at higher rates of stimulation each pathway alone can produce enough fluid to support mucus secretion. Major unresolved points are the types of gland mucus secretory cells that express Ca2+-activated chloride channels (serous, mucous, or both) and the relative magnitudes of the apical conductances mediated by each type of channel. The apical K+ channel is based on single channel recordings in Calu-3 cells () and gland cells (J.V. Wu, unpublished observations).
